Ligand: spantide I
Type: peptide

Targets:
- NK1 receptor (antagonist; pIC50 8.3; rabbit; Measuring inhibition of contraction of the rabbit iris sphincter.; PMID 1693780)
- NK1 receptor (antagonist; pA2 7.0-7.1; guinea pig; PMID 1693780, 1702895)
- NK1 receptor [Tacr1] (antagonist; pEC50 5.6; rat; Inhibition of histamine release from peritoneal mast cells; PMID 1702895)
- NK1 receptor [Tacr1] (antagonist; pIC50 5.7; rat; PMID 6208451)